Thiamine diphosphate biosynthesis in Clostridium botulinum (strain Kyoto / Type A2)

Class: Cofactor biosynthesis

Member: Phosphomethylpyrimidine synthase, gene thiC (CLM_3307), UniProt C1FVP6, EC 4.1.99.17
  5-amino-1-(5-phospho-beta-D-ribosyl)imidazole + S-adenosyl-L-methionine = 4-amino-2-methyl-5-(phosphooxymethyl)pyrimidine + CO + 5'-deoxyadenosine + formate + L-methionine + 3 H(+) [RHEA:24840]
  Cofactors: [4Fe-4S] cluster
  Evidence for the pathway: by sequence model

Sub-pathway: 4-methyl-5-(2-phosphoethyl)-thiazole from 5-(2-hydroxyethyl)-4-methylthiazole
Step 1 of 1: Hydroxyethylthiazole kinase 1, gene thiM1 (CLM_0532), UniProt C1FSC2, EC 2.7.1.50
  5-(2-hydroxyethyl)-4-methylthiazole + ATP = 4-methyl-5-(2-phosphooxyethyl)-thiazole + ADP + H(+) [RHEA:24212]
  Cofactors: Mg(2+)
  Evidence for the pathway: by sequence model
Step 1 of 1: Hydroxyethylthiazole kinase 2, gene thiM2 (CLM_2460), UniProt C1FR28, EC 2.7.1.50
  5-(2-hydroxyethyl)-4-methylthiazole + ATP = 4-methyl-5-(2-phosphooxyethyl)-thiazole + ADP + H(+) [RHEA:24212]
  Cofactors: Mg(2+)
  Function: Catalyzes the phosphorylation of the hydroxyl group of 4-methyl-5-beta-hydroxyethylthiazole (THZ).
  Evidence for the pathway: by sequence model

Sub-pathway: thiamine phosphate from 4-amino-2-methyl-5-diphosphomethylpyrimidine and 4-methyl-5-(2-phosphoethyl)-thiazole
Step 1 of 1: Thiamine-phosphate synthase, gene thiE (CLM_0531), UniProt C1FSC1, EC 2.5.1.3
  2-[(2R,5Z)-2-carboxy-4-methylthiazol-5(2H)-ylidene]ethyl phosphate + 4-amino-2-methyl-5-(diphosphooxymethyl)pyrimidine + 2 H(+) = thiamine phosphate + CO2 + diphosphate [RHEA:47844]
  2-(2-carboxy-4-methylthiazol-5-yl)ethyl phosphate + 4-amino-2-methyl-5-(diphosphooxymethyl)pyrimidine + 2 H(+) = thiamine phosphate + CO2 + diphosphate [RHEA:47848]
  4-methyl-5-(2-phosphooxyethyl)-thiazole + 4-amino-2-methyl-5-(diphosphooxymethyl)pyrimidine + H(+) = thiamine phosphate + diphosphate [RHEA:22328]
  Cofactors: Mg(2+)
  Evidence for the pathway: by sequence model
